3-deoxy-D-manno-octulosonate biosynthesis in Coxiella burnetii (strain RSA 493 / Nine Mile phase I)

Class: Carbohydrate biosynthesis

Sub-pathway: 3-deoxy-D-manno-octulosonate from D-ribulose 5-phosphate
Step 2 of 3: 2-dehydro-3-deoxyphosphooctonate aldolase, gene kdsA (CBU_1675), UniProt Q83B43, EC 2.5.1.55
  D-arabinose 5-phosphate + phosphoenolpyruvate + H2O = 3-deoxy-alpha-D-manno-2-octulosonate-8-phosphate + phosphate [RHEA:14053]
  Location: Cytoplasm
  Evidence for the pathway: by sequence model
